Pathway: GMP biosynthesis via salvage pathway
Organism: Plasmodium falciparum (isolate K1 / Thailand)

Class: Purine metabolism

Sub-pathway: GMP from guanine
Step 1 of 1: Hypoxanthine-guanine-xanthine phosphoribosyltransferase, gene LACZ, UniProt P07833, EC 2.4.2.22, 2.4.2.8
  hypoxanthine + 5-phospho-alpha-D-ribose 1-diphosphate => IMP + diphosphate [RHEA:17973]
  guanine + 5-phospho-alpha-D-ribose 1-diphosphate => GMP + diphosphate [RHEA:25424]
  xanthine + 5-phospho-alpha-D-ribose 1-diphosphate => XMP + diphosphate [RHEA:10800]
  Cofactors: Mg(2+)
  Location: Cytoplasm
